Curated chemical-gene interactions, Comparative Toxicogenomics Database
Organism: Canis lupus familiaris

Interactions in context:
- ABCB1 gene mutant form affects the reaction [the compound affects the expression of ALB mRNA] (PMID 25419811)
- ABCB1 gene mutant form affects the reaction [the compound affects the expression of DAO mRNA] (PMID 25419811)
- ABCB1 gene mutant form affects the reaction [the compound affects the expression of EBF3 mRNA] (PMID 25419811)
- ABCB1 gene mutant form affects the reaction [the compound affects the expression of GABRQ mRNA] (PMID 25419811)
- ABCB1 gene mutant form affects the reaction [the compound affects the expression of GLRA1 mRNA] (PMID 25419811)
- ABCB1 gene mutant form affects the reaction [the compound affects the expression of KLK6 mRNA] (PMID 25419811)
- ABCB1 gene mutant form affects the reaction [the compound affects the expression of MAB21L2 mRNA] (PMID 25419811)
- ABCB1 gene mutant form affects the reaction [the compound affects the expression of SLC10A4 mRNA] (PMID 25419811)
- ABCB1 gene mutant form affects the reaction [the compound affects the expression of SLC18A2 mRNA] (PMID 25419811)
- ABCB1 gene mutant form affects the reaction [the compound affects the expression of TTR mRNA] (PMID 25419811)
- ABCB1 gene mutant form results in increased susceptibility to the compound (PMID 25419811)
- ABCB1 mutant form results in increased susceptibility to the compound (PMID 16594604, 23186803)
- [ML 7 results in decreased activity of MYLK protein] affects the reaction [ABCB1 protein affects the transport of the compound] (PMID 20510202)
- MYL9 protein modified form affects the reaction [ABCB1 protein affects the transport of the compound analog] (PMID 20510202)
- [Verapamil results in decreased activity of ABCB1 protein] which affects the transport of the compound (PMID 20510202)
- [INS protein co-treated with Glucose] results in increased susceptibility to the compound (PMID 1013176, 140932)
- [INS protein co-treated with Glucose] results in increased uptake of the compound (PMID 1013176, 140932)

Compound: Digoxin (MeSH D004077)
